Causal activity model. Organism: Mus musculus.

1. activity of Comt [PMID 24509724]
   is causally upstream of or within visual learning [PMID 24509724]
2. activity of Comt [PMID 24509724]
   is causally upstream of or within fear response [PMID 24509724]
3. activity of Comt [PMID 24509724]
   is causally upstream of or within cognition [PMID 24509724]

Gene products: Comt

Model: Comt mouse PMID:24509724